Complex: GABAB core receptor
Species: Rattus norvegicus
Database: CORUM
Functions: gamma-aminobutyric acid signaling pathway; G-protein coupled GABA receptor complex
Cell line: brain membranes
Purification: coimmunoprecipitation
Reference: PMID 26691831

Subunits (6):
- Kctd16 (potassium channel tetramerization domain containing 16): BTB/POZ domain-containing protein KCTD16
- Gabbr2 (gamma-aminobutyric acid type B receptor subunit 2): Gamma-aminobutyric acid type B receptor subunit 2 
- Kctd12b (potassium channel tetramerization domain containing 12b): Potassium channel tetramerisation domain containing 12b 
- Kctd8 (potassium channel tetramerization domain containing 8): BTB/POZ domain-containing protein KCTD8
- Gabbr1 (gamma-aminobutyric acid type B receptor subunit 1): Gamma-aminobutyric acid type B receptor subunit 1
- Kctd12 (potassium channel tetramerization domain containing 12): BTB/POZ domain-containing protein KCTD12
